MNXR180845: triacylglycerol acylhydrolase (18:0/18:1(9Z)/18:1(9Z))

Reaction: (9Z)-octadecenoate (MNXM1364393) + 1,2-Diacyl-sn-glycerol (1-octadecanoyl,2-(9Z)-octadecenoyl, 18:0/18:1(9Z)) (MNXM145575) = Triacylglycerol (18:0/18:1(9Z)/18:1(9Z)) (MNXM730417) + H2O (WATER)
Not balanced or not checked.
Compounds:
- (9Z)-octadecenoate (MNXM1364393; chebi:30823), C18H33O2, charge -1, SMILES CCCCCCCC/C=C\CCCCCCCC(=O)[O-]
- 1,2-Diacyl-sn-glycerol (1-octadecanoyl,2-(9Z)-octadecenoyl, 18:0/18:1(9Z)) (MNXM145575; biggM:12dgr1801819Z)
- Triacylglycerol (18:0/18:1(9Z)/18:1(9Z)) (MNXM730417; seedM:cpd30578)
- H2O (WATER; mnx:WATER), H2O, charge 0, SMILES [H]O[H]

The same reaction in each source database:
- ModelSEED rxn35108 (triacylglycerol acylhydrolase (18:0/18:1(9Z)/18:1(9Z)); R_TAGAH1801819Z1819Z): H2O + Triacylglycerol (18:0/18:1(9Z)/18:1(9Z)) = H+ + 1,2-Diacyl-sn-glycerol (1-octadecanoyl,2-(9Z)-octadecenoyl, 18:0/18:1(9Z)) + octadecenoate (18:1(9Z))
